MC1R (Homo sapiens): relations recorded in Comparative Toxicogenomics Database

MC1R is affected by (-)-epigallocatechin 3-gallate [PMID 20706672]; 1H-indole; Arsenic Trioxide [PMID 20458559]; Osajin [PMID 20706672]; Pomiferin [PMID 20706672]; Resveratrol [PMID 20706672]; Rosavin [PMID 20706672]; acrylamide [PMID 32763439]; aflatoxin B1 [PMID 21641981]; aristolochic acid A [PMID 33212167]; atrazine [PMID 22378314]; benzo[a]pyrene [PMID 20106945, 22316170, 27901495]; benzo[a]pyrene diol epoxide I [PMID 20382639]; bisphenol A [PMID 29275510]; chlorogenic acid [PMID 20706672]; clozapine [PMID 17346280]; cobalt dichloride [PMID 19376846]; dimethyl sulfoxide [PMID 24834073]; genistein [PMID 20706672]; hydroquinone [PMID 23738040]; kojic acid [PMID 23738040]; menadione [PMID 20044591]; naphthalene; puerarin [PMID 20706672]; quercitrin [PMID 25193878].
MC1R is affected by rotenone [PMID 29955902]; sunitinib [PMID 31533062]; temozolomide [PMID 31758290]; urethane [PMID 28818685].